Organism: Bacillus subtilis (strain 168)

Sub-pathway: spermidine from putrescine
Step 1 of 1: Polyamine aminopropyltransferase, gene speE (BSU37500), UniProt P70998, EC 2.5.1.16
  S-adenosyl 3-(methylsulfanyl)propylamine + putrescine = S-methyl-5'-thioadenosine + spermidine + H(+) [RHEA:12721]
  Location: Cytoplasm
  Evidence for the pathway: by sequence model

Pathway: spermidine biosynthesis (amine and polyamine biosynthesis) in Bacillus subtilis (strain 168).
